Organisms with evidence: Coffea arabica, Camellia sinensis
Source: MetaCyc

Reaction steps:
1. S-adenosyl-L-methionine + xanthosine => 7-methylxanthosine + S-adenosyl-L-homocysteine (EC 2.1.1.158)
   enzyme: xanthosine:S-adenosyl-L-methionine 7-N-methyltransferase, gene not recorded (protein 7-methylxanthosine synthase)
   enzyme: xanthosine:S-adenosylmethionine 7-N-methyltransferase, gene not recorded (protein 7-methylxanthosine synthase)
   enzyme: xanthosine:S-adenosyl-L-methionine 7-N-methyltransferase [Coffea arabica], encoded by CmXRS1, CaXMT1
2. 7-methylxanthosine + H2O => D-ribofuranose + 7-methylxanthine + H+ (EC 3.2.2.25)
   enzyme: 7-methylxanthosine hydrolase, gene not recorded (protein N-methyl nucleosidase); inhibited by 7-methylhypoxanthine, 7-methylxanthine, EDTA
3. S-adenosyl-L-methionine + 7-methylxanthine => H+ + theobromine + S-adenosyl-L-homocysteine (EC 2.1.1.159)
   enzyme: 7-methylxanthine:S-adenosyl-L-methionine 3-N-methyltransferase, gene not recorded (protein caffeine synthase)
   enzyme: 7-methylxanthine:S-adenosyl-L-methione 3-N-methyltransferase, gene not recorded (protein theobromine synthase)
   enzyme: 7-methylxanthine:S-adenosyl-L-methionine 3-N-methyltransferase [Coffea arabica], encoded by CaMXMT1; located in cytoplasm
   enzyme: 7-methylxanthine:S-adenosyl-L-methionine 3-N-methyltransferase [Coffea arabica], encoded by CaMXMT2, CCS1, CaDXMT1
   enzyme: 7-methylxanthine:S-adenosyl-L-methionine 3-N-methyltransferase [Camellia sinensis], encoded by TCS1

Genes (7): CmXRS1, CaXMT1, CaMXMT1, CaMXMT2, CCS1, CaDXMT1, TCS1

Pathway name: theobromine biosynthesis I

Identifier: PWY-5039
Pathway class: Purine Alkaloid Biosynthesis
Expected taxonomic range: Rubiaceae; Malvaceae; Theaceae
Expected taxonomic range: Rubiaceae; Malvaceae; Theaceae
